Reaction class: O1c-O2x:*-P1b:P1b-P1b; P1b-P1b:O2c+*-*+O2x:O1c+O1c+O2b-O1c+O1c+O2x
KEGG reaction class RC01440 (atom-type changes at the reaction centre, the different atoms and the matched atoms)

Substrate-product pairs
  2-Phospho-4-(cytidine 5'-diphospho)-2-C-methyl-D-erythritol / 2-C-Methyl-D-erythritol 2,4-cyclodiphosphate

Reactions
  2-Phospho-4-(cytidine 5'-diphospho)-2-C-methyl-D-erythritol <=> 2-C-Methyl-D-erythritol 2,4-cyclodiphosphate + CMP (R05637)

Pathways
  Terpenoid backbone biosynthesis (rn00900)
  Metabolic pathways (rn01100)
  Biosynthesis of secondary metabolites (rn01110)

Orthologs
  2-C-methyl-D-erythritol 2,4-cyclodiphosphate synthase [EC:4.6.1.12] (K01770)
  2-C-methyl-D-erythritol 4-phosphate cytidylyltransferase / 2-C-methyl-D-erythritol 2,4-cyclodiphosphate synthase [EC:2.7.7.60 4.6.1.12] (K12506)
